APE1-TRX (APEX1-thioredoxin (TXN) system.)
Signalling relations curated in SPIKE. Organism: Homo sapiens.
The TRX/APE1 complex regulates the activity of DNA-binding proteins by redox modification(s)

Vascotto, Genome-wide analysis and proteomic studies reveal APE1/Ref-1 multifunctional role in mammalian cells, Proteomics 2009 [19180539]

- Complex with members: APEX1, TXN